A drug

Properties
Formula: C24H36O5
Exact mass: 404.2563
Mol weight: 404.54
Source: Monascus ruber, Aspergillus terreus

Efficacy
Antihyperlipidemic, HMG-CoA reductase inhibitor

Diseases
Myocardial infarction
Unstable angina
Hyperlipidemia

Targets
HMGCR

Pathways of the targets
Terpenoid backbone biosynthesis (hsa00900)

Metabolism
Enzyme: CYP3A4

Class
Hypolipidemic agent
DG01946  Hypolipidemic agent
DG01660  HMG-CoA reductase inhibitor
Metabolizing enzyme substrate
DG01633  CYP3A/CYP3A4 substrate
DG02913  CYP3A4 substrate

The drug described above: Lovastatin (USP/INN)
KEGG drug D00359
Also called: Mevacor (TN)

Products
LOVASTATIN (A-S Medication Solutions), LOVASTATIN (A-S Medication Solutions), LOVASTATIN (A-S Medication Solutions), LOVASTATIN (A-S Medication Solutions), LOVASTATIN (A-S Medication Solutions), LOVASTATIN (A-S Medication Solutions), LOVASTATIN (Aphena Pharma Solutions - Tennessee), LOVASTATIN (Aphena Pharma Solutions - Tennessee), LOVASTATIN (BluePoint Laboratories), LOVASTATIN (Boswell Pharmacy Services LLC d/b/a BPS Wholesale), LOVASTATIN (Boswell Pharmacy Services LLC d/b/a BPS Wholesale), LOVASTATIN (Bryant Ranch Prepack), LOVASTATIN (Bryant Ranch Prepack), LOVASTATIN (Bryant Ranch Prepack), LOVASTATIN (Bryant Ranch Prepack), LOVASTATIN (Bryant Ranch Prepack), LOVASTATIN (Bryant Ranch Prepack), LOVASTATIN (Bryant Ranch Prepack), LOVASTATIN (Bryant Ranch Prepack), LOVASTATIN (Carlsbad Technology), LOVASTATIN (Golden State Medical Supply), LOVASTATIN (Legacy Pharmaceutical Packaging), LOVASTATIN (Lupin Pharmaceuticals), LOVASTATIN (NCS HealthCare of KY), LOVASTATIN (Northwind Health Company), LOVASTATIN (Northwind Health Company), LOVASTATIN (NuCare Pharmaceuticals), LOVASTATIN (NuCare Pharmaceuticals), LOVASTATIN (NuCare Pharmaceuticals), LOVASTATIN (NuCare Pharmaceuticals), LOVASTATIN (NuCare Pharmaceuticals), LOVASTATIN (NuCare Pharmaceuticals), LOVASTATIN (NuCare Pharmaceuticals), LOVASTATIN (PD-Rx Pharmaceuticals), LOVASTATIN (PD-Rx Pharmaceuticals), LOVASTATIN (PD-Rx Pharmaceuticals), LOVASTATIN (PD-Rx Pharmaceuticals), LOVASTATIN (PD-Rx Pharmaceuticals), LOVASTATIN (Preferred Pharmaceuticals), LOVASTATIN (Preferred Pharmaceuticals), LOVASTATIN (Preferred Pharmaceuticals), LOVASTATIN (Preferred Pharmaceuticals), LOVASTATIN (Preferred Pharmaceuticals), LOVASTATIN (Proficient Rx LP), LOVASTATIN (Proficient Rx LP), LOVASTATIN (Proficient Rx LP), LOVASTATIN (Proficient Rx LP), LOVASTATIN (Proficient Rx LP), LOVASTATIN (Proficient Rx LP), LOVASTATIN (Proficient Rx LP), LOVASTATIN (Proficient Rx LP), LOVASTATIN (REMEDYREPACK), LOVASTATIN (REMEDYREPACK), LOVASTATIN (REMEDYREPACK), LOVASTATIN (REMEDYREPACK), LOVASTATIN (Teva Pharmaceuticals USA)

Classification
Anatomical Therapeutic Chemical (ATC) classification > C CARDIOVASCULAR SYSTEM > C10 LIPID MODIFYING AGENTS > C10A LIPID MODIFYING AGENTS, PLAIN > C10AA HMG CoA reductase inhibitors > C10AA02 Lovastatin
USP drug classification > Cardiovascular Agents > Dyslipidemics, HMG CoA Reductase Inhibitors > Lovastatin
Drug groups > Hypolipidemic agent > DG01946  Hypolipidemic agent > DG01660  HMG-CoA reductase inhibitor
Drug groups > Metabolizing enzyme substrate > DG01633  CYP3A/CYP3A4 substrate > DG02913  CYP3A4 substrate
Drug classes > Cardiovascular agent > DG01946  Hypolipidemic agent
Target-based classification of drugs > Enzymes > Oxidoreductases (EC1) > Dehydrogenases > HMGCR
Drug metabolizing enzymes and transporters [br08309.html] > Drug metabolizing enzymes
Prodrugs [br08324.html]

Comment
Active form of prodrug: Lovastatin acid
Same as: C07074
ATC code: C10AA02
Product: D00359<US>

Cross-references
CAS: 75330-75-5
PubChem: 7847425
ChEBI: 40303
PDB-CCD: 803[PDBj]
LigandBox: D00359
NIKKAJI: J22.276C
